# BTN3A3
Organism: Homo sapiens
Protein name: Butyrophilin subfamily 3 member A3

Ligands in cell-cell communication lists:
HAVCR1 (Hepatitis A virus cellular receptor 1): listed by Cellinker (via LIANA), NicheNet v2
LTF (Lactotransferrin): listed by Cellinker (via LIANA), NicheNet v2
LRRC4B (Leucine-rich repeat-containing protein 4B): listed by NicheNet v2